L-tryptophan degradation via pyruvate pathway in Proteus inconstans

Class: Amino-acid degradation

Sub-pathway: indole and pyruvate from L-tryptophan
Step 1 of 1: Tryptophanase, gene tnaA, UniProt Q9ZNA8, EC 4.1.99.1
  L-tryptophan + H2O = indole + pyruvate + NH4(+) [RHEA:19553]
  Cofactors: pyridoxal 5'-phosphate
